Reaction: chi,chi-caroten-18-oate (MNXM13311) = chi,chi-Caroten-18-ol (MNXM9723) + H2O (WATER)
Not balanced or not checked.
Compounds:
- chi,chi-caroten-18-oate (MNXM13311; metacycM:CPD-11460), C40H45O2, charge -1, SMILES CC1=CC=C(/C=C/C(C)=C/C=C/C(C)=C/C=C/C=C(C)/C=C/C=C(C)/C=C/C2=CC=C(C(=O)[O-])C(C)=C2C)C(C)=C1C
- chi,chi-Caroten-18-ol (MNXM9723; chebi:177826), C40H48O, charge 0, SMILES CC1=CC=C(/C=C/C(C)=C/C=C/C(C)=C/C=C/C=C(C)/C=C/C=C(C)/C=C/C2=CC=C(CO)C(C)=C2C)C(C)=C1C
- H2O (WATER; mnx:WATER), H2O, charge 0, SMILES [H]O[H]

The same reaction in each source database:
- ModelSEED: H2O + 18-hydroxy-chi,chi-carotene = 5 H+ + chi,chi-caroten-18-oate

Names: RXN-10651.c

Source identifiers: ModelSEED rxn21005
MetaNetX MNXR175788
